Ortholog: RAR-related orphan receptor alpha
KEGG ortholog K08532
Symbol: NR1F1, RORA

## Pathways
Th17 cell differentiation (map04659)
Circadian rhythm (map04710)
Spinocerebellar ataxia (map05017)
Inflammatory bowel disease (map05321)

## Diseases
Syndromic intellectual developmental disorder (H02463)

## Functional classification
KEGG Orthology (KO) > Brite Hierarchies > Protein families: genetic information processing > Transcription factors
KEGG Orthology (KO) > Brite Hierarchies > Protein families: signaling and cellular processes > Nuclear receptors
Transcription factors > Eukaryotic type > Zinc finger > Cys4 thyroid hormone receptor-like
Nuclear receptors > 1. Thyroid hormone like > 1F. RAR-related orphan receptor

## Genes in model organisms
Homo sapiens (human): RORA
Mus musculus (house mouse): Rora
Rattus norvegicus (rat): Rora
Danio rerio (zebrafish): rorc, rorab, roraa

## References
Jetten AM. Retinoid-related orphan receptors (RORs): critical roles in development, immunity, circadian rhythm, and cellular metabolism. Nucl Recept Signal 7:e003 (2009) doi:10.1621/nrs.07003
Giguere V et al. Isoform-specific amino-terminal domains dictate DNA-binding properties of ROR alpha, a novel family of orphan hormone nuclear receptors. Genes Dev 8:538-53 (1994) PMID:7926749
